Reaction: 1,2-Diacyl-sn-glycerol(16:1(9Z)/16:0) (MNXM1091520) + Phosphatidylcholine(14:0/18:2(9Z,12Z)) (MNXM1093707) = 1-14:0-2-lysophosphatidylcholine (MNXM1091648) + Triacylglycerol (16:1(9Z)/16:0/18:2(9Z,12Z)) (MNXM1094192)
Not balanced or not checked.
Compounds:
- 1,2-Diacyl-sn-glycerol(16:1(9Z)/16:0) (MNXM1091520; biggM:12dgr1619Z160)
- Phosphatidylcholine(14:0/18:2(9Z,12Z)) (MNXM1093707; biggM:pc140182n6)
- 1-14:0-2-lysophosphatidylcholine (MNXM1091648; biggM:1agpc140)
- Triacylglycerol (16:1(9Z)/16:0/18:2(9Z,12Z)) (MNXM1094192; biggM:tag1619Z160182n6)

The same reaction in each source database:
- BiGG: 1-14:0-2-lysophosphatidylcholine + Triacylglycerol (16:1(9Z)/16:0/18:2(9Z,12Z)) = 1,2-Diacyl-sn-glycerol(16:1(9Z)/16:0) + Phosphatidylcholine(14:0/18:2(9Z,12Z))

Names: Phospholipid: diacylglycerol acyltransferase (16:1(9Z)/16:0/18:2(9Z,12Z))

Source identifiers: BiGG PLDAGAT_HDE_PALM_LNA_PC_1_c
MetaNetX MNXR161484
